cryptochrome 2
KEGG ortholog K12119
Symbol: CRY2

## Pathways
  Circadian rhythm - plant (map04712)

## Genes in model organisms
  Arabidopsis thaliana (thale cress): CRY2
  Oryza sativa japonica (Japanese rice): 9270575
